STAT3 (signal transducer and activator of transcription 3 (acute-phase response factor))
Signalling relations curated in SPIKE. Organism: Homo sapiens.

- Member of: STAT (family)
- Upstream: PTPRD inhibits (-) STAT3 by dephosphorylation [Morris 2010, PMID 20418918]
- Upstream: mir-17 inhibits (-) STAT3 [Foshay 2009, PMID 19073166]
- Upstream: JAK2 activates (+) STAT3 by phosphorylation [Yu 2003, PMID 12595539]
- Upstream: ATM regulates (effect not stated) STAT3 by phosphorylation [Matsuoka 2007, PMID 17525332]
- Upstream: TRIM28 inhibits (-) STAT3 by physical interaction [Tsuruma 2008, PMID 18037959]
- Upstream: NFKBIZ inhibits (-) STAT3 by physical interaction [Wu 2009, PMID 19595668]
- Upstream: JAK1 activates (+) STAT3 by phosphorylation [Pilati 2011, PMID 21690253]
- Upstream: MAP3K14 activates (+) STAT3 by phosphorylation [Nadiminty 2007, PMID 17543278]
- Upstream: HDAC2 activates (+) STAT3 by deacetylation [Yuan 2005, PMID 15653507]
- Upstream: APEX1 activates (+) STAT3 by physical interaction [Ray 2010, PMID 20032196]
- Upstream: EGFR activates (+) STAT3 by physical interaction [Xia 2002, PMID 12070153]
- Upstream: MAPK3 inhibits (-) STAT3 by phosphorylation [Chung 1997, PMID 9343414]
- Upstream: PTPN2 inhibits (-) STAT3 by dephosphorylation [Lukosz 2009, PMID 19737086]
- Upstream: SRC activates (+) STAT3 by phosphorylation [Chaturvedi 1998, PMID 9582023] [Pilati 2011, PMID 21690253]
- Upstream: PRKCD inhibits (-) STAT3 by phosphorylation [Jain 1999, PMID 10446219]
- Upstream: JAK3 activates (+) STAT3 by phosphorylation [Zhou 2000, PMID 10825200]
- Upstream: ABL1 activates (+) STAT3 by phosphorylation [Colicelli 2010, PMID 20841568] [Ilaria 1996, PMID 8940193]
- Upstream: EGFR activates (+) the regulation of NOS2 by STAT3 by dephosphorylation, acting on STAT3 [Lo 2005, PMID 15950906]
- Upstream: CEBPB activates (+) the regulation of HSP90AB1 by STAT3 by transcription regulation, acting on STAT3 [Lanneau 2008, PMID 18266962]
- Upstream: MAPK1 activates (+) STAT3 by phosphorylation [Fung 2003, PMID 12681450] [Chen 2008, PMID 18448488]
- Upstream: MAPK3 activates (+) STAT3 by phosphorylation [Chen 2008, PMID 18448488] [Fung 2003, PMID 12681450]
- Upstream: MYC inhibits (-) STAT3 by transcription regulation. MYC putative target genes [Zeller 2006, PMID 17093053]
- Upstream: ERK activates (+) STAT3 by phosphorylation [Liu 2006, PMID 17008315]
- Upstream: JAK activates (+) STAT3 by phosphorylation [Liu 2006, PMID 17008315]
- Upstream: JNK activates (+) STAT3 by phosphorylation [Liu 2006, PMID 17008315]
- Upstream: EP300 activates (+) STAT3 by acetylation [Demoulin 1996, PMID 8756628] [Qiu 1998, PMID 9590694] [Clevenger 2004, PMID 15509516] [Matsuda 1995, PMID 7530500] [Ray 2005, PMID 16285960] [Johnston 1995, PMID 7499365]
- Upstream: PIAS3 inhibits (-) STAT3 by physical interaction [Levy 2002, PMID 11709556]
- Upstream: RAC1 activates (+) STAT3 by physical interaction [Simon 2000, PMID 11021801]
- Downstream: STAT3 activates (+) WNT5A by transcription regulation [Katoh 2009, PMID 19424602] [Katoh 2007, PMID 17203201]
- Downstream: STAT3 activates (+) MIR21 by mrna stability [Iliopoulos 2010, PMID 20797623]
- Downstream: STAT3 activates (+) MIR181B1 by transcription regulation [Ma 2011, PMID 21502305] [Iliopoulos 2010, PMID 20797623]
- Downstream: STAT3 activates (+) JUNB by transcription regulation [Narimatsu 2001, PMID 11533249]
- Downstream: STAT3 activates (+) DNMT1 by transcription regulation [Zhang 2006, PMID 16861352]
- Downstream: STAT3 activates (+) KLF4 by transcription regulation [Frank 2007, PMID 17129668]
- Downstream: STAT3 activates (+) BIRC5 by transcription regulation [Aoki 2003, PMID 12393476]
- Downstream: STAT3 activates (+) EGR1 by transcription regulation [Frank 2007, PMID 17129668]
- Downstream: STAT3 activates (+) GMCL1 by transcription regulation [Frank 2007, PMID 17129668]
- Downstream: STAT3 activates (+) PIM1 by transcription regulation [Narimatsu 2001, PMID 11533249]
- Downstream: STAT3 activates (+) PRDM1 by transcription regulation [Diehl 2008, PMID 18354204]
- Downstream: STAT3 activates (+) MAP2K5 by transcription regulation [Song 2004, PMID 15378007]
- Downstream: STAT3 activates (+) NOS2 by transcription regulation [Lo 2005, PMID 15950906]
- Downstream: STAT3 activates (+) HSP90AA1 by transcription regulation [Lanneau 2008, PMID 18266962]
- Downstream: STAT3 activates (+) HSP90AB1 by transcription regulation [Lanneau 2008, PMID 18266962]
- Downstream: STAT3 activates (+) SPI1 by transcription regulation [Panopoulos 2002, PMID 11889125]
- Downstream: STAT3 activates (+) BCL2L1 by transcription regulation [Bromberg 2002, PMID 11994401]
- Downstream: STAT3 activates (+) BCL2 by transcription regulation [Bromberg 2002, PMID 11994401]
- Downstream: STAT3 activates (+) RELA by physical interaction [Chen 2008, PMID 18448488]
- Downstream: STAT3 activates (+) NFkB by physical interaction, acting on RELA [Chen 2008, PMID 18448488]
- Interacts with: DAXX (Y2H) [PMID 16331268, 17145710]; IFNAR1 (IP) [PMID 16189514]; IL6ST [PMID 8272872]; EGFR (Y2H) [PMID 17145710]; DDX5 [PMID 11585385]; EP300 (IP) [PMID 11322950, 16713569]; PDIA3 (IP) [PMID 16189514]; RPA2 (IP) [PMID 16189514]; RELA (IP) [PMID 16713569, 19345327]; HNF1A [PMID 11134330]; PRKCD [PMID 10446219]; TRIM28 (Y2H) [PMID 18037959, 18381204]; TSHR (IP) [PMID 16189514]; FES (IP) [PMID 16189514]; FHL2 (Y2H) [PMID 18255255]; PML (IP) [PMID 16189514]; IL2RB (IP) [PMID 10602027, 16189514]; APEX1 (IP) [PMID 20032196]; AR (IP) [PMID 10786674, 16713569]; SYK (IP) [PMID 16189514]; KAT5 (IP) [PMID 12551922, 16713569]; NR2C2 (IP) [PMID 15764709]; JAK2 [PMID 15156153]; PIAS3 (IP) [PMID 11266437, 16189514, 19569236]; HES5 [PMID 15156153]
- Interacts with: MAPK3 [PMID 11780390]; STAT5A [PMID 9398404]; STAT3 [PMID 8662591]; STAT3 [PMID 8662591]; STAT5B [PMID 9398404]; NLK (Y2H) [PMID 17145710]; PTPN11 (IP) [PMID 12040451, 16189514]; LCK (IP) [PMID 16189514]; HDAC1 [PMID 16285960]; MAPK1 [PMID 11780390]; RBM8A [PMID 18503751]; NDUFA13 (IP) [PMID 12628925, 16189514]; CEBPB [PMID 11134330]; MAP3K7 (Y2H) [PMID 15764709, 17145710]; RAC1 (IP) [PMID 11021801, 16189514]; BRCA1 (IP) [PMID 16713569]; CDKN1A (IP) [PMID 16189514]; ALK (Y2H) [PMID 17145710]; NFKB1 (IP) [PMID 16713569]; PIM1 (Y2H) [PMID 17145710]; KPNA1 (IP) [PMID 19084525]; PTPN1 [PMID 11970898]; FOS [PMID 11356008]; NR3C1 (IP) [PMID 16713569]; ERBB2 [PMID 16273093]
- Interacts with: JAK3 (IP) [PMID 16189514]; GADD45GIP1 (Y2H) [PMID 18200042]; HSP90AA1 (IP) [PMID 12559950, 16189514]; PTPN2 (IP) [PMID 16189514]; NMI (IP) [PMID 16189514, 17085014]; BMX (IP) [PMID 16189514]; SRC (IP) [PMID 9582023, 16713569]; JUN (IP) [PMID 10490649, 16713569]; HES1 [PMID 15156153]; MYOD1 (IP) [PMID 16713569]; STAT1 (IP) [PMID 9535918, 12070153, 16189514]; NFKBIZ (IP) [PMID 19595668]; NCOA1 (IP) [PMID 11773079, 16713569]; RET (IP) [PMID 16189514]; KHDRBS1 (IP) [PMID 16713569]